MNXR116100: nucleotide diphosphokinase

Reaction: H(+) (MNXM1) + AMP (MNXM728294) + a 5'-phosphonucleoside 3'-diphosphate (MNXM739531) = ATP (MNXM3) + a nucleoside 5'-phosphate (MNXM737907)
Mass and charge balanced.
Compounds:
- H(+) (MNXM1; mnx:PROTON), H, charge 1, SMILES [H+]
- AMP (MNXM728294; chebi:456215), C10H12N5O7P, charge -2, SMILES NC1=NC=NC2=C1N=CN2[C@@H]1O[C@H](COP(=O)([O-])[O-])[C@@H](O)[C@H]1O
- a 5'-phosphonucleoside 3'-diphosphate (MNXM739531; metacycM:5-PHOSPHONUCLEOSIDE-3-DIPHOSPHATE), C5H6O12P3*2, charge -5, SMILES [*][C@@H]1[C@H](OP(=O)([O-])OP(=O)([O-])[O-])[C@@H](COP(=O)([O-])[O-])O[C@H]1[*]
- ATP (MNXM3; chebi:30616), C10H12N5O13P3, charge -4, SMILES NC1=NC=NC2=C1N=CN2[C@@H]1O[C@H](COP(=O)([O-])OP(=O)([O-])OP(=O)([O-])[O-])[C@@H](O)[C@H]1O
- a nucleoside 5'-phosphate (MNXM737907; chebi:57867), C5H7O6P*2, charge -2, SMILES [*][C@@H]1[C@H](O)[C@@H](COP(=O)([O-])[O-])O[C@H]1[*]
EC numbers: 2.7.6.4 (nucleotide diphosphokinase)

The same reaction in each source database:
- MetaCyc NUCLEOTIDE-PYROPHOSPHOKINASE-RXN: a nucleoside 5'-monophosphate + ATP = a 5'-phosphonucleoside 3'-diphosphate + AMP + H+
